Mirlet7a-1 (MGI:MGI:2676793)
GO-CAM causal activity model. Organism: Mus musculus.

Annotated activities:
- Mirlet7a-1 acts causally upstream of or within BMP signaling pathway [PMID 19520079]
- Mirlet7a-1 acts causally upstream of or within negative regulation of gene expression (input Lin28a) [PMID 18604195]
- Mirlet7a-1 acts causally upstream of or within response to bacterium [PMID 24205035]
- Mirlet7a-1 acts causally upstream of or within negative regulation of gene expression (occurs in embryonic stem cell; input Cldn6) [PMID 23152446]
- Mirlet7a-1 acts causally upstream of or within positive regulation of gene expression (occurs in embryonic stem cell; input Mesp1) [PMID 23152446]
- Mirlet7a-1 acts causally upstream of or within embryo implantation [PMID 18556655]
- Mirlet7a-1 acts causally upstream of or within positive regulation of gene expression (occurs in embryonic stem cell; input Kdr) [PMID 23152446]
- Mirlet7a-1 acts causally upstream of or within cellular response to amino acid stimulus (occurs in liver) [PMID 20548288]
- Mirlet7a-1 acts causally upstream of or within negative regulation of gene expression (occurs in embryonic stem cell; input Cer1) [PMID 23152446]
- Mirlet7a-1 acts causally upstream of or within miRNA-mediated post-transcriptional gene silencing (input Trim71) [PMID 19898466]
- Mirlet7a-1 acts causally upstream of or within negative regulation of gene expression (occurs in embryonic stem cell; input Foxa2) [PMID 23152446]
- Mirlet7a-1 acts causally upstream of or within miRNA-mediated post-transcriptional gene silencing [PMID 23152446]
- Mirlet7a-1 acts causally upstream of or within positive regulation of gene expression (occurs in embryonic stem cell; input Snai1) [PMID 23152446]
- Mirlet7a-1 acts causally upstream of or within negative regulation of gene expression (input Trim71) [PMID 18604195]
- Mirlet7a-1 acts causally upstream of or within positive regulation of gene expression (occurs in embryonic stem cell; input Cdh11) [PMID 23152446]
- Mirlet7a-1 acts causally upstream of or within sensory perception of sound [PMID 23646144]
- Mirlet7a-1 acts causally upstream of or within negative regulation of gene expression (occurs in embryonic stem cell; input Sox17) [PMID 23152446]
- Mirlet7a-1 has protein binding; input Lin28a [PMID 18604195]
Other statements:
- Mirlet7a-1 (located in cytoplasm) [PMID 18604195]
- Mirlet7a-1 (part of RISC complex) [PMID 23185045]